Type: protein
Organism: Homo sapiens

Targets:
[this protein] is a component of NuA4 complex (complex). PMID 14966270
[this protein] is a component of SAGA complex (complex). PMID 34811519

Regulator: TRRAP
Identifier: Q9Y4A5
Protein name: Transformation/transcription domain-associated protein